# ERBB2-MEMO-SHC complex

Organism: Homo sapiens
Source: CORUM
Purification: coimmunoprecipitation
Reference: PMID 15156151

The results suggest that the Shc adaptor protein mediates binding of Memo to the phospho-YD (Tyr 1227) residue of ErbB2.

Subunits (3):
- ERBB2 (erb-b2 receptor tyrosine kinase 2): Receptor tyrosine-protein kinase erbB-2
- MEMO1 (mediator of cell motility 1): Protein MEMO1
- SHC1 (SHC adaptor protein 1): SHC-transforming protein 1

Functions: microtubule cytoskeleton organization; cell motility
